Canonical Wnt signaling pathway
Roles of Wnt/β-Catenin Signaling in Osteoporosis, Disease Pathogenesis, and Natural Compound Intervention. Li Cao, et al. Biomol Ther (Seoul). 2026 Jan 1;34(1). PMC12782859, F2

Canonical Wnt signaling pathway. The canonical Wnt cascade functions in two modes I.e; “off” and “on.” In the absence of Wnt ligands, β-catenin stability is regulated by the multiprotein destruction complex, ensuring its continuous phosphorylation and degradation. Pathway activation occurs when Wnt ligands engage frizzled (FZD) receptors and LRP co-receptors, leading to disassembly of the destruction complex and stabilization of β-catenin. The accumulated β-catenin subsequently translocates into the nucleus, where it associates with TCF/LEF transcription factors to regulate downstream gene expression. Key components include: LRP (low-density lipoprotein receptor-related proteins), Dvl/Dsh (dishevelled), GSK3β (glycogen synthase kinase-3β), CK1α (casein kinase-1α), APC (adenomatous polyposis coli), PP2A (protein phosphatase 2A), β-TrCP (β-transducin repeat-containing E3 ubiquitin ligase), TCF/LEF (T cell factor/lymphoid enhancer factor), TNKS (tankyrases), CBP (CREB-binding protein), VEGF (vascular endothelial growth factor), EGFR (epidermal growth factor receptor), and SOX family transcription factors

Text mining of the figure suggests these Homo sapiens genes: RNF43, ZNF3, APC, CTNNB1, LRP6, LRP5, TNKS, MYC, SOX2, EGFR
